TAPT1 (Homo sapiens): relations recorded in Comparative Toxicogenomics Database
Gene-to-gene relations here were derived automatically, often by joining two papers through a shared chemical. They need not mean that one gene acts on the other.

TAPT1 has its expression controlled by NOG [PMID 27188386].
TAPT1 is affected by N(alpha)-methyl-L-tryptophan [PMID 31054353]; aflatoxin B1 [PMID 27153756]; benzo[a]pyrene [PMID 32234424]; caffeine [PMID 35688186]; cisplatin [PMID 27392435]; dicrotophos [PMID 28302478]; dorsomorphin [PMID 27188386]; ethyl methanesulfonate [PMID 23649840]; methyl methanesulfonate [PMID 23649840]; paracetamol [PMID 21420995, 29067470]; tris(2-butoxyethyl) phosphate [PMID 29024780]; valproic acid [PMID 26272509, 27188386, 28001369, 29154799].